Pathway: polypeptide chain elongation
Organism: Escherichia coli O81 (strain ED1a)

Class: Protein biosynthesis

Member: Elongation factor P, gene efp (ECED1_4935), UniProt B7MSG8
  Location: Cytoplasm
  Function: Involved in peptide bond synthesis. Alleviates ribosome stalling that occurs when 3 or more consecutive Pro residues or the sequence PPG is present in a protein, possibly by augmenting the peptidyl transferase activity of the ribosome. Modification of Lys-34 is required for alleviation.
  Evidence for the pathway: by sequence model
Member: Elongation factor protein EfpL, gene efpL (ECED1_2621), UniProt B7MXI6
  Location: Cytoplasm
  Function: Involved in peptide bond synthesis. Alleviates ribosome stalling at di-proline-containing sequences; in rare cases stalled nascent peptides lacking di-Pro can also be rescued.
  Evidence for the pathway: by sequence model
